A KEGG ortholog group

Reactions catalysed
ATP + Cob(I)alamin <=> Triphosphate + Cobamide coenzyme (R01492)
Cob(I)yrinate a,c diamide + ATP <=> Adenosyl cobyrinate a,c diamide + Triphosphate (R05220)
ATP + Cobinamide <=> Triphosphate + Adenosyl cobinamide (R07268)
2 ATP + 2 Cob(II)yrinate a,c diamide + [Reduced NADPH---hemoprotein reductase] <=> 2 Triphosphate + 2 Adenosyl cobyrinate a,c diamide + [Oxidized NADPH---hemoprotein reductase] (R12184)

Pathways
Porphyrin metabolism (map00860)
Metabolic pathways (map01100)
Biosynthesis of cofactors (map01240)

Modules
Cobalamin biosynthesis, cobyrinate a,c-diamide => cobalamin (M00122)

Functional classification
Enzymes > 2. Transferases > 2.5  Transferring alkyl or aryl groups, other than methyl groups > 2.5.1  Transferring alkyl or aryl groups, other than methyl groups (only sub-subclass identified to date) > 2.5.1.17  corrinoid adenosyltransferase

The ortholog described above: cob(I)alamin adenosyltransferase
KEGG ortholog K19221
Symbol: cobA, btuR
EC: 2.5.1.17

Genes in model organisms
Escherichia coli K-12 MG1655: btuR
Mycobacterium tuberculosis H37Rv: cobO
Pseudomonas aeruginosa PAO1: cobO
Synechocystis sp. PCC 6803: cobA

Cross-references
COG: COG2109
GO: 0008817

References
Suh S and Escalante-Semerena JC. Purification and initial characterization of the ATP:corrinoid adenosyltransferase encoded by the cobA gene of Salmonella typhimurium. J Bacteriol 177:921-5 (1995) PMID:7860601
